Compound: Oxidized rubredoxin
KEGG compound C00435

Reactions:
- Fatty acid + Oxygen + 2 Reduced rubredoxin + 2 H+ <=> omega-Hydroxy fatty acid + 2 Oxidized rubredoxin + H2O (R01347, EC 1.14.15.3)
- 2 Reduced rubredoxin + NAD+ + H+ <=> 2 Oxidized rubredoxin + NADH (R02000, EC 1.18.1.1, 1.18.1.3)
- 2 Reduced rubredoxin + NADP+ + H+ <=> 2 Oxidized rubredoxin + NADPH (R02002, EC 1.18.1.4)
- Alkane + 2 Reduced rubredoxin + Oxygen + 2 H+ <=> 2 Oxidized rubredoxin + Primary alcohol + H2O (R02281, EC 1.14.15.3)
- Octane + 2 Reduced rubredoxin + Oxygen + 2 H+ <=> 1-Octanol + 2 Oxidized rubredoxin + H2O (R02879, EC 1.14.15.3)
- Reduced rubredoxin + Superoxide + 2 H+ <=> Oxidized rubredoxin + Hydrogen peroxide (R05743, EC 1.15.1.2)

Pathways:
- Fatty acid degradation (map00071)

Comment:
- Generic compound in reaction hierarchy

Cross-references:
- PubChem: 3724
